Possible Homo sapiens genes, matched automatically to the figure's text: IDI1, DIO1, ENO1, ATF2

Caption: The conserved pathway of sterol synthesis, storage and transformation in C. albicans and S. cerevisiae. A. Schematic representation of the common ergosterol synthesis process including the enzymes and intermediate products in C. albicans. The storage and transformation between steryl esters and fatty acids or sterols is uncharacterized in C. albicans and labeled with dotted boxes, based on the homologous genes and their roles in S. cerevisiae. B. Accumulated intermediates when ERG3 function is lost. C. Bypass pathway when C. albicans is treated with Erg11p inhibitors. The resulting aberrant sterol 14-methylergosta-8,24(28)-dien-3β,6α-diol is produced by ERG3. Solid arrows, single enzymatic process; dashed arrows, multiple enzymatic processes; underlined genes, S. cerevisiae genes and their homologous genes in C. albicans are shown in parentheses.
Paper: The synthesis, regulation, and functions of sterols in Candida albicans: Well-known but still lots to learn. Quan-zhen Lv, et al. Virulence. 2016 Aug-Sep;7(6):649-659. PMC4991322, F1
Pathway figure: The conserved pathway of sterol synthesis, storage and transformation in C
